UBR3: innate immunity interactions
Curated in InnateDB. Organism: Homo sapiens.

ZNF434 interacts with UBR3 (physical association). anti tag coimmunoprecipitation, epithelial cell, embryonic kidney cell line, PMID 26186194